ModelSEED model template for human. Each reaction is followed by the functional roles that bring it into a model.

H2O + Dutch liquid <=> H+ + Cl- + 2-Chloroethanol (rxn03596; conditional)
H2O + Dichloromethane <=> Formaldehyde + 2 H+ + 2 Cl- (rxn00428; conditional)
H2O + trans-1,3-Dichloropropene <=> H+ + Cl- + trans-3-Chloro-2-propene-1-ol (rxn03668; conditional)
NAD + trans-3-Chloro-2-propene-1-ol <=> NADH + H+ + 3-Chloroallyl aldehyde (rxn14054; conditional)
  requires: alcohol dehydrogenase (EC 1.1.1.1)
H2O + cis-1,3-Dichloropropene <=> H+ + Cl- + cis-3-Chloro-2-propene-1-ol (rxn03669; conditional)
NAD + cis-3-Chloro-2-propene-1-ol <=> NADH + H+ + cis-3-Chloroallyl aldehyde (rxn14089; conditional)
  requires: alcohol dehydrogenase (EC 1.1.1.1)
H2O + trans-3-Chloroacrylic acid <=> H+ + Cl- + 3-Oxopropanoate (rxn06906; conditional)
H+ + 3-Oxopropanoate <=> CO2 + Acetaldehyde (rxn04782; conditional)
Acetaldehyde <=> H2O + Ethyne (rxn03681; conditional)
H2O + ATP + H+ + Ethyne + Reducedferredoxin <=> ADP + Phosphate + Ethylene + Oxidizedferredoxin (rxn06926; conditional)
NADH + O2 + H+ + Ethylene <=> H2O + NAD + Ethylene oxide (rxn03744; conditional)
NAD + CoA + Ethylene oxide <=> NADH + Acetyl-CoA + H+ (rxn03653; gapfilling)
H2O + cis-3-Chloroacrylic acid <=> H+ + Cl- + 3-Oxopropanoate (rxn06907; conditional)
H+ + 1,1-Dichloroethane <=> Cl- + Chloroethane (rxn16017; gapfilling)
NADH + O2 + H+ + TCE => H2O + NAD + TCE epoxide (rxn16003; gapfilling)
TCE epoxide <=> CO (rxn16004; gapfilling)
TCE => Chloral (rxn16008; gapfilling)
Chloral => Trichloroacetate (rxn16012; gapfilling)
2 H2O + Trichloroacetate <=> 4 H+ + 3 Cl- + Oxalate (rxn16019; gapfilling)
TCE => TCE epoxide (rxn16009; gapfilling)
TCE epoxide => Dichloroacetate (rxn16005; gapfilling)
NADH + O2 + H+ + 1,1,1-Trichloroethane => H2O + NAD + Trichloroethanol (rxn16010; gapfilling)
Trichloroethanol => 2 H+ + Chloral (rxn16011; gapfilling)
H2O + TCE <=> Glyoxalate + 3 Cl- (rxn16013; gapfilling)
2 H2O + TCE <=> Formate + 3 Cl- (rxn16014; gapfilling)
H+ + 1,1,1-Trichloroethane <=> Cl- + 1,1-Dichloroethane (rxn16016; gapfilling)
Chloroethane => Acetaldehyde (rxn16018; gapfilling)
Pyrroloquinoline-quinone + 2-Chloroethanol <=> PQQH2 + 2-Chloroethanal (rxn03597; conditional)
  requires: alcohol dehydrogenase (cytochrome c) (EC 1.1.2.8)
H2O + NAD + 2-Chloroethanal <=> NADH + 2 H+ + Chloroacetic acid (rxn03598; conditional)
H2O + Ethylene oxide <=> 1,2-Ethanediol (rxn04074; conditional)
  requires: soluble epoxide hydrolase (EC 3.3.2.10)
2-Chloroethanol + 2 Cytochrome cL <=> 2-Chloroethanal + 2 Reduced cytochrome cL (rxn15990; gapfilling)
TCE epoxide => Glyoxalate (rxn16006; gapfilling)
TCE epoxide => Formate (rxn16007; gapfilling)
Trichloroacetate <=> CO2 (rxn16020; gapfilling)

The pathway above is Chloroalkane and chloroalkene degradation.